Cysltr2, cysteinyl leukotriene receptor 2 (Mus musculus)

Lipid-related gene in the LIPID MAPS Proteome Database (LMP002831). Gene ID 70086. UniProt Q920A1.

Synonyms: 2300001H05Rik; CYSLT2R; Cltr2; Cyslt2
Alternate names: cysteinyl leukotriene receptor 2
Map Location: 14 D3 14
Function: Receptor for cysteinyl leukotrienes. The response is mediated via a G-protein that activates a phosphatidylinositol- calcium second messenger system. The rank order of affinities for the leukotrienes is LTC4 = LTD4 >> LTE4.
Similarity: Belongs to the G-protein coupled receptor 1 family. {ECO:0000255 PROSITE-ProRule:PRU00521}.
Subcellular Location: Cell membrane; Multi-pass membrane protein.
Tissue Specificity: Widely expressed at low levels, with highest expression in the spleen, thymus and adrenal gland, and lower in the kidney, brain and peripheral blood leukocytes.
KEGG pathways: Calcium signaling pathway; Neuroactive ligand-receptor interaction
Reactome pathways: Leukotriene receptors
GO function: cysteinyl leukotriene receptor activity (IDA)
GO process: positive regulation of angiogenesis (IEA); positive regulation of cell death (IEA); positive regulation of ERK1 and ERK2 cascade (IEA)
GO component: integral component of membrane (IEA); membrane (IDA); plasma membrane (IEA)
Domains: Cysteinyl leukotriene receptor; Cysteinyl leukotriene receptor 2; G protein-coupled receptor, rhodopsin-like; GPCR, rhodopsin-like, 7TM